Caption: Prostaglandin E2 acts as a gliotransmitter to stimulate GnRH neuron electrical activity. Neuronally released glutamate (Glu) (1) co-activates metabotropic glutamatergic (mGluR) and AMPA glutamatergic receptors (GluR) in astrocytes (2), stimulating the activity of zinc-dependent matrix metalloproteinases (MMPs) of the ADAM (a disintegrin and metalloproteinase) family (3). The MMPs catalyze ectodomain shedding of the pro-EGF ligands pro-TGFα and pro-NRG (pro-neuregulin). In particular, the processing of pro-TGFα has been shown to involve the metalloproteinase ADAM17, also known as tumor necrosis factor α converting enzyme (TACE). The subsequently released mature TGFα and NRG activate erbB1/erbB2 and erbB4/erbB2 heterodimers, respectively (Dziedzic et al., ). The co-activation of glutamatergic receptors induces the recruitment of erbB1, erbB4, and their pro-ligands to the cell membrane, where multiprotein complexes form, as demonstrated by the direct physical association of glutamatergic and erbB receptors (not shown). The activation of erbB receptors in hypothalamic astrocytes promotes profound morphological changes, including the retraction of cytoplasm, stellation of cells and the elongation of processes (see Figure G–I) (4′). The activation of erbB receptors also promotes the release of PGE2 (Ma et al., , ; Dziedzic et al., ) (4), which stimulates a cAMP/protein kinase A (PKA) pathway in GnRH neurons through the mobilization of EP2 receptors (EP2; Clasadonte et al., ) (5). Activation of this signaling pathway induces a reversible membrane depolarization of GnRH neurons leading to the initiation of spike firing via a postsynaptic effect involving the activation of a non-selective cation current (Clasadonte et al., ) (6).
Paper: Gliotransmission by Prostaglandin E2: A Prerequisite for GnRH Neuronal Function?. Jerome Clasadonte, et al. Front Endocrinol (Lausanne). 2011;2:91. PMC3355930, F5
Pathway figure: Prostaglandin E2 acts as a gliotransmitter to stimulate GnRH neuron electrical activity
